# extracellular
Organism: Homo sapiens
Source: LOCATE, locational category of intercellular communication

Members (1072):
2, A1BG, A2M, ACAN, ACE, ACHE, ACTB, ADAMDEC1, ADAMTS1, ADAMTS10, ADAMTS12, ADAMTS13, ADAMTS14, ADAMTS15, ADAMTS16, ADAMTS17, ADAMTS18, ADAMTS19, ADAMTS2, ADAMTS20, ADAMTS3, ADAMTS4, ADAMTS5, ADAMTS6, ADAMTS7, ADAMTS8, ADAMTS9, ADAMTSL1, ADAMTSL3, ADAMTSL5, ADCYAP1, ADGRB1, ADGRB2, ADGRE3, ADIPOQ, ADM2, AEBP1, AFM, AFP, AGER, AGL, AGR3, AGRN, AGT, AIMP1, ALB, ALDH1A2, ALPI, AMBN, AMELX
AMELY, AMH, AMY1A, AMY1B, AMY1C, AMY2A, AMY2B, ANG, ANGPT2, ANGPTL1, ANGPTL2, ANGPTL3, ANGPTL4, ANGPTL6, ANXA13, ANXA2, AOAH, AOC1, APLP1, APOA1, APOA4, APOA5, APOC1, APOC2, APOC3, APOC4, APOD, APOE, APOH, APOL1, APOL2, APOL3, APOL4, APOM, APP, AREG, ARG1, ARSA, ART5, ARTN, ASGR2, ASPN, ATP2A1, ATP5F1A, ATP5F1B, ATP5ME, ATP5PF, AVP, AXL, AZGP1
AZU1, B2M, B4GALNT3, B4GALT1, BCAN, BCHE, BDNF, BGLAP, BMP1, BMP2, BMP3, BMP4, BMP5, BMP7, BMP8A, BMP8B, BMPER, BRIX1, BST1, BTC, BTD, C1QA, C1QB, C1QTNF3, C1R, C1S, C2, C3, C4A, C4B, C5, C6, C7, C8B, CA11, CA2, CA3, CA6, CALCA, CALR, CALU, CAMP, CARTPT, CCDC80, CCK, CCL1, CCL11, CCL13, CCL2, CCL20
CCL21, CCL23, CCL24, CCL25, CCL26, CCL27, CCL5, CCN1, CCN4, CCN5, CCNB2, CCNDBP1, CD14, CD163, CD34, CD59, CD5L, CD70, CD86, CD8A, CDC42, CDC42EP1, CDH13, CDSN, CEL, CELA2B, CELA3A, CELA3B, CER1, CERT1, CES1, CETP, CFB, CFD, CFH, CFHR5, CFI, CFL1, CFP, CGB7, CHAD, CHGA, CHI3L1, CHI3L2, CHIA, CHIT1, CHRNA2, CHRNA5, CHRNA7, CHRNB3
CHRNB4, CILP, CKM, CLC, CLCF1, CLEC11A, CLEC18C, CLEC3B, CLPSL1, CLSTN1, CLU, CLUL1, CMA1, CNMD, CNTN1, CNTN2, COCH, COL10A1, COL11A1, COL11A2, COL14A1, COL15A1, COL16A1, COL18A1, COL19A1, COL1A2, COL21A1, COL24A1, COL25A1, COL26A1, COL27A1, COL2A1, COL4A1, COL4A2, COL4A3, COL4A4, COL4A5, COL4A6, COL5A1, COL5A3, COL6A1, COL6A2, COL6A3, COL8A1, COL8A2, COL9A1, COL9A2, COL9A3, COLQ, COMMD1
COMP, CORT, CPB1, CPB2, CPE, CPM, CPN1, CPN2, CPVL, CPZ, CRB2, CREG1, CRELD1, CRELD2, CRH, CRHBP, CRISP1, CRISPLD1, CRP, CRTAC1, CRTAP, CRYM, CSE1L, CSF1, CSF2RA, CSF3, CSF3R, CSH1, CSH2, CSHL1, CSN1S1, CSN2, CSN3, CST1, CST11, CST3, CST5, CST6, CST7, CST8, CSTA, CTF1, CTSA, CTSB, CTSD, CTSG, CTSK, CTSO, CTSS, CX3CL1
CXCL1, CXCL10, CXCL11, CXCL12, CXCL13, CXCL16, CXCL2, CXCL3, CXCL5, CXCL6, CXCL8, CXCL9, CYTL1, DBI, DCN, DEFA3, DEFA4, DEFB1, DEFB103B, DEFB104A, DEFB105A, DEFB106B, DEFB109B, DEFB118, DEFB123, DEFB125, DEFB126, DEFB127, DEFB4A, DKK1, DKK3, DKK4, DLK1, DMBT1, DMKN, DMP1, DNAH17, DNAH5, DNASE1, DNASE1L2, DNMBP, DPT, DSC1, DSC3, DSG1, DSP, DSPP, DST, DTNA, EBI3
ECM1, ECM2, EDDM3A, EDDM3B, EDIL3, EDN1, EDN3, EFEMP1, EFEMP2, EFNA1, EGFL7, EHD4, ELANE, ELN, EMID1, EMILIN1, EMILIN2, ENAM, ENO3, ENPP2, ENTPD1, ENTPD5, EPCAM, EPDR1, EPPIN, ERBB2, EREG, ESM1, EXT2, F10, F11, F12, F2, F5, F7, F9, FAH, FAM20A, FAM20B, FAM20C, FAM3A, FAM3B, FBLN1, FBLN2, FBLN5, FBN1, FBN3, FBRS, FCAR, FCGBP
FCN2, FCRL2, FDCSP, FETUB, FGA, FGB, FGD1, FGF1, FGF10, FGF17, FGF2, FGF20, FGF22, FGF23, FGF3, FGF4, FGF5, FGF6, FGF7, FGF9, FGFBP1, FGFBP2, FGFR2, FGFR3, FGFR4, FGG, FGL1, FGL2, FIP1L1, FKBP4, FKTN, FLT1, FLT3LG, FMOD, FOLR3, FRAS1, FREM2, FSHB, FST, FSTL3, FUT3, GAL, GAS6, GAST, GBP1, GC, GCG, GDF10, GDF3, GDF6
GDF9, GDNF, GFER, GFRA2, GGH, GGT1, GGT2P, GH1, GH2, GHR, GHRH, GHRL, GKN1, GM2A, GNLY, GNPTG, GNRH1, GNRH2, GOLGA4, GP2, GPC3, GPLD1, GPX5, GREM1, GREM2, GRM1, GRN, GSN, GUCA2A, GUSB, GZMA, HABP2, HAPLN1, HAPLN2, HBEGF, HDGF, HGF, HGFAC, HMGB1, HMGCL, HMGCR, HOMER2, HP, HPR, HPX, HRC, HS3ST1, HS3ST4, HSPA4, HSPD1
HTN1, HTN3, HTRA1, HYAL1, HYAL2, IAPP, IBSP, ICAM1, ICAM3, IDE, IDH3A, IDUA, IFNA13, IFNA14, IFNA2, IFNA21, IFNA4, IFNA6, IFNAR2, IFNB1, IFNL3, IFT25, IGF2, IGFALS, IGFBP1, IGFBP3, IGFBP4, IGFBP5, IGFBP7, IGFBPL1, IGSF1, IHH, IL10, IL11, IL12A, IL12B, IL13, IL15, IL16, IL17D, IL18, IL18BP, IL19, IL1A, IL1RN, IL2, IL22RA2, IL24, IL25, IL27
IL3, IL32, IL36B, IL4, IL5RA, IL6, IL6R, IL6ST, IL7, IL7R, IL9R, IMPG1, IMPG2, INHA, INHBA, INHBB, INMT, INS, INSL3, INSL4, INSL6, ISG15, ITGA1, ITGBL1, ITIH1, ITIH2, ITIH3, ITIH4, JUND, KCNE2, KDSR, KERA, KISS1, KITLG, KL, KLK10, KLK12, KLK13, KLK14, KLK15, KLK2, KLK3, KLK7, KLK8, KLKB1, KNG1, KRT18, KRT32, KRT8, LALBA
LAMA1, LAMA3, LAMA4, LAMB1, LAMB2, LAMB3, LAMC1, LAMC3, LAMP2, LBP, LCN2, LCN9, LEAP2, LECT2, LEFTY2, LFNG, LGALS1, LGALS2, LGALS3, LGALS9, LHB, LIF, LILRA3, LIPC, LIPF, LIPG, LIPH, LNPEP, LOX, LOXL1, LOXL2, LOXL3, LPA, LPAL2, LPL, LPO, LRG1, LTA, LTBP1, LTBP2, LTBP3, LTF, LUM, LY86, LY96, LYZ, LYZL4, MAN2B1, MAN2B2, MANBA
MAPK7, MASP1, MASP2, MATN1, MATN3, MATN4, MCFD2, MDH2, MDK, MED8, MELTF, MEP1B, MEPE, METRN, MFAP1, MFAP2, MFAP4, MFAP5, MFGE8, MFNG, MGAT5, MGP, MIA, MICA, MIF, MMEL1, MMP11, MMP12, MMP13, MMP14, MMP15, MMP16, MMP17, MMP19, MMP2, MMP20, MMP23B, MMP26, MMP28, MMP3, MMP7, MMP9, MMRN1, MMRN2, MPIG6B, MPO, MSH5, MSMB, MT3, MTHFR
MUC16, MUC19, MUC2, MUC4, MUC7, MUSTN1, MYDGF, MYH11, MYH7, MYL1, MYO15A, NAXE, NBL1, NBN, NEB, NELL1, NGF, NID1, NID2, NMB, NME1, NMU, NODAL, NPPB, NPTX1, NPTX2, NPY, NRG1, NRP1, NRTN, NTF3, NTN1, NTN3, NTN4, NUCB1, NXPH1, NXPH4, OAS3, OBP2A, OGN, OIT3, OMD, OPTC, ORM2, OSM, OSTN, OTOG, OTOR, OTOS, OVCH1
OXT, PAEP, PAG1, PAM, PAPLN, PAPPA, PARK7, PCCA, PCCB, PCOLCE, PCSK9, PDAP1, PDC, PDGFA, PDGFB, PDGFD, PDGFRA, PDIA6, PDK1, PDZD2, PENK, PF4, PF4V1, PFN1, PHB1, PI15, PI3, PITRM1, PKM, PKN2, PLA2G10, PLA2G12B, PLA2G15, PLA2G1B, PLA2G2E, PLA2G2F, PLA2G3, PLA2G5, PLAC8, PLAT, PLAU, PLB1, PLCB2, PLCB3, PLIN2, PLIN3, PLIN5, PLTP, PLXNB1, PNLIP
PNLIPRP1, PNLIPRP2, PNOC, POMC, POMZP3, PON1, PON3, PPBP, PPIB, PPIC, PPP1R17, PPY, PRAP1, PRB1, PRB3, PRB4, PRCC, PRELP, PRG4, PRH2, PROS1, PROZ, PRR4, PRSS12, PRSS27, PRSS8, PSAP, PSG11, PSG5, PSPN, PTH, PTHLH, PTN, PTPRF, PTX3, PYGM, PZP, QDPR, QPCT, QSOX1, R3HDML, RBP1, RBP3, RBP4, RCN2, REG1A, REG3A, REG3G, RELN, REN
RETN, RETNLB, RGMB, RGS7, RIMS3, RIMS4, RLN2, RNASE1, RNASE11, RNASE2, RNASE3, RNASE4, RNASE6, RNASE7, RNASET2, ROCK1, RPS27, RS1, RSPO3, S100A7, S100A8, S100B, S1PR3, SAA1, SAA2, SAA4, SCARF1, SCG3, SCG5, SCGB1A1, SCT, SCUBE1, SEBOX, SECTM1, SELE, SEMA3A, SEMA3C, SEMA3E, SEMA6D, SEMA7A, SEMG1, SEMG2, SERPINA1, SERPINA10, SERPINA13P, SERPINA3, SERPINA4, SERPINA5, SERPINA6, SERPINA7
SERPINB12, SERPINB2, SERPINB3, SERPINB5, SERPINC1, SERPIND1, SERPINE1, SERPINF1, SERPINF2, SERPING1, SETBP1, SFRP1, SFRP2, SFRP4, SFTPB, SHBG, SHH, SLC12A2, SLC5A1, SLCO1B1, SLIT2, SMARCA2, SMOC1, SMOC2, SOD1, SOD3, SOSTDC1, SPAG11A, SPAG11B, SPARC, SPARCL1, SPINK1, SPINK2, SPINK4, SPINK5, SPINT1, SPINT2, SPOCK1, SPOCK2, SPOCK3, SPON2, SPP2, SRGN, SRPX2, SSC4D, SST, ST3GAL3, ST3GAL4, ST6GAL1, ST8SIA2
ST8SIA4, STATH, STC1, STC2, STIMATE, STX7, SULF1, SULF2, SVEP1, SYT8, TAC1, TAFA1, TAFA2, TANC1, TBXAS1, TCN1, TCN2, TECTA, TECTB, TES, TF, TFF1, TFF2, TFF3, TFIP11, TFPI2, TG, TGFA, TGFB1, TGFB2, TGFB3, TGFBI, TGFBR3, TGM1, TGM2, TGM3, TGM4, THBD, THBS1, THBS2, THBS3, THBS4, THOP1, THPO, THSD1, THTPA, TIMP1, TIMP2, TIMP3, TIMP4
TJP1, TLL2, TMPRSS13, TNF, TNFAIP2, TNFAIP6, TNFRSF11B, TNFRSF6B, TNFRSF8, TNFRSF9, TNFSF10, TNFSF12, TNFSF13, TNFSF13B, TNN, TNNC2, TNNT3, TNR, TNXB, TOMM40, TOR2A, TPM2, TPM3, TPSAB1, TPSG1, TPT1, TRH, TRIM69, TSHB, TSLP, TSPEAR, TTR, TUSC3, TWSG1, TXN, TYMP, UBA52, UCN, UTP11, VASN, VCAM1, VDAC2, VEGFA, VEGFB, VEGFC, VEGFD, VMO1, VPREB1, VSTM2A, VTN
VWA1, VWF, WASL, WFDC1, WFDC2, WFDC8, WNT1, WNT16, WNT2B, WNT5B, WNT7A, WNT7B, WNT9A, XCL1, XDH, XYLT1, YARS1, ZG16, ZP2, ZP3, ZP4, ZPBP